D-ribose degradation in Bacillus anthracis

Class: Carbohydrate metabolism

Sub-pathway: D-ribose 5-phosphate from beta-D-ribopyranose
Step 1 of 2: D-ribose pyranase, gene rbsD (BA_0666), UniProt Q81V37, EC 5.4.99.62
  beta-D-ribopyranose = beta-D-ribofuranose [RHEA:25432]
  Location: Cytoplasm
  Function: Catalyzes the interconversion of beta-pyran and beta-furan forms of D-ribose.
  Evidence for the pathway: by sequence model
